Organism: Homo sapiens

Steps (the source gives no order):

Step 1: Anti-MET recombinant therapeutic antibodies bind MET
Anti-MET MAbs [extracellular region] + MET [plasma membrane] → Anti-MET MAbs:MET [plasma membrane]
Recombinant monoclonal anti-MET therapeutic antibodies are emerging as promising targeted therapeutics for the treatment of MET-driven cancers (reviewed in Comoglio et al. 2018).
Onartuzumab (also known as MetMAb), is an E. coli-derived humanized monovalent (one-armed) antibody that binds to MET and inhibits binding of HGF alpha chain to MET, thus preventing HGF-mediated activation of MET signaling. Onartuzumab does not display HGF agonism which is characteristic of some bivalent MET antibodies (Merchant et al. 2013).
Emibetuzumab (also known as LY2875358) is a humanized bivalent anti-MET monoclonal antibody which inhibits binding of HGF to MET and prevents HGF-mediate MET activation without exhibiting HGF agonism. In addition, emibetuzumab induces MET internalization and degradation, which further interferes with MET signaling (Liu et al. 2014).
ARGX-111 is an engineered anti-MET monoclonal antibody which competes with HGF for MET binding, acting as an HGF antagonist, inhibits HGF-induced MET activation, and engages natural killer cells to kill MET-expressing cancer cells, exhibiting enhanced antibody-dependent cellular toxicity (Hultberg et al. 2015).
SAIT301 is a bivalent recombinant anti-MET monoclonal antibody that likely acts as an HGF antagonist, but detailed studies are lacking. SAIT301 is thus annotated as a candidate HGF antagonist. SAIT301 inhibits activation of MET signaling by HGF and induces MET degradation that is independent of the MET E3 ubiquitin ligase CBL (Lee, Kim et al. 2014; Lee, Kang et al. 2014).
Where:
  Anti-MET MAbs = any of MetMAb (8966), LY-2875358 (7748), ARGX-111 (C113802), SAIT301 (C119619)
  Anti-MET MAbs:MET = complex of Anti-MET MAbs, MET
PMID: 24722284, 23208509, 26141862, 29674709, 23882082, 25231402

Step 2: Anti-MET small tyrosine kinase inhibitors bind MET
2 Anti-MET TKIs [cytosol] + HGF:MET dimer [plasma membrane] → HGF:MET dimer:TKIs [plasma membrane]
Several tyrosine kinase inhibitors (TKIs) have MET as their primary target. The majority of these TKIs act by competing with ATP for binding to the ATP binding pocket in the catalytic cleft of MET, thus inhibiting HGF-induced trans autophosphorylation and activation of MET homodimers, but some do not compete with ATP binding and instead act as allosteric inhibitors. In addition, several TKIs designed for other tyrosine kinases bind MET as their non primary target (reviewed in Comoglio et al. 2018).
TKIs whose primary target is MET are:
AMG-337: an ATP competitive inhibitor, highly specific for MET (Hughes et al. 2016);
amuvatinib (also known as MP470): an ATP competitive inhibitor of MET, KIT and AXL (Mahadevan et al. 2007); inhibits MET trans-autophosphorylation in response to HGF stimulation (Phillip et al. 2013); annotated as a candidate MET inhibitor due to insufficient availability of experimental data;
BMS-777607: an ATP competitive MET inhibitor (Schroeder et al. 2009); also inhibits MST1R (also known as RON) (Zeng et al. 2014);
cabozantinib (also known as XL184): an ATP comptetitive inhibitor of MET, KDR, KIT, RET, AXL, TEK and FLT3 (Yakes et al. 2011), acts by inhibiting trans-autophosphorylation of MET (Yakes et al. 2011, Xiang et al. 2014), thus interfering with HGF induced cell migration (Yakes et al. 2011); can increase the efficacy of other anti cancer drugs by inhibiting the action of the ATP dependent xenobiotic transporter ABCG2 (Zhang et al. 2017);
capmatinib (also known as IN280): an ATP competitive reversible inhibitor of MET (Liu et al. 2011);
crizotinib (also known as PF-2341066): an ATP competitive MET inhibitor (Zou et al. 2007)
foretinib (also known as XL2880 and GSK1363089): an ATP competitive inhibitor of MET; also inhibits KDR, KIT, MST1R, FLT1, FLT4, AXL and TEK (Qian et al. 2009, Kataoka et al. 2012);
glesatinib (also known as MGCD265): does not compete with ATP, but inhibits HGF dependent MET trans-autophosphorylation; is effective against MET exon 14 mutants that are resistant to ATP competitive inhibitors (Engstrom et al. 2017);
golvatinib (also known as E7050): a dual inhibitor of MET and KDR (Nakagawa et al. 2010)
MK-2461: an ATP competitive MET inhibitor; does not prevent HGF induced trans-autophosphorylation of the MET kinase activation loop, but prevents trans-autophosphorylation of the juxtamembrane domain and C terminal docking sites of MET (Pan et al. 2010); besides inhibiting MET, MK-2461 shows a similar potency against MST1R (RON) and FLT1 receptor tyrosine kinases (RTKs), and 8- to 30-fold lower potency against RTKs FGFR1, FGFR2, FGFR3, PDGFRB, KDR, FLT3, FLT4, NTRK1 (TRKA) and NTRK2 (TRKB);
OMO-1, annotated as a candidate due to insufficient published evidence; OMO-1 is an ATP competitive MET inhibitor (Libouban et al. 2018 - conference abstract, no data shown) that interferes with MET trans-autophosphorylation in response to HGF stimulation (Steenbrugge et al. 2021);
PHA-665752: an ATP competitive inhibitor of MET, inhibits HGF induced trans-autophosphorylation of MET and downstream cell proliferation and motility (Christensen et al. 2003);
savolitinib (also known as volitinib or AZD6094): an ATP competitive MET inhibitor (Jia et al. 2014, Gavine et al. 2015);
SGX-523: an ATP competitive, highly selective MET inhibitor; stabilizes MET in a unique inactive conformation, inaccessible to other protein kinases; abrogates HGF induced MET trans-autophosphorylation (Buchanan et al. 2009);
SU11274: an ATP competitive, selective MET inhibitor (50 times higher affinity for MET than other tested RTKs) (Sattler et al. 2003);
tepotinib: an ATP competitive MET inhibitor (Zhang et al. 2019);
tivantinib (also known as ARQ-197) is annotated as a candidate MET inhibitor because of contradicting evidence; it was initially found that tivantinib does not compete with ATP and acts as an allosteric inhibitor, diminishing trans-autophosphorylation of ligand-activated MET dimers (Munshi et al. 2010), but this could not be reproduced by Basilico et al. 2013; the study by Basilico et al. 2013. indicated that tivantinib displays a nonspecific, MET-independent cytotoxic effect by perturbing microtubule dynamics (Basilico et al. 2013); tivantinib is subject to multi drug resistance-related export via ATP-dependent xenobiotic transporter ABCG2 (Wu et al. 2020).
Where:
  Anti-MET TKIs = any of AMG-337, BMS-777607, XL184, INC280, PF2341066, XL 880, MGCD-265, E-7050, MK-2461, PHA-665752, AZD-6094, SGX-523, SU11274, tepotinib, MP470, OMO-1, ARQ-197
  AMG-337 = AMG-337 [Guide to Pharmacology:8913]
  BMS-777607 = BMS-777607 [Guide to Pharmacology:7953]
  XL184 = cabozantinib [Guide to Pharmacology:5887]
  INC280 = capmatinib [Guide to Pharmacology:7904]
  PF2341066 = crizotinib [Guide to Pharmacology:4903]
  XL 880 = foretinib [Guide to Pharmacology:5679]
  MGCD-265 = glesatinib [Guide to Pharmacology:9133]
  E-7050 = golvatinib [Guide to Pharmacology:7956]
  MK-2461 = MK-2461 [Guide to Pharmacology:7962]
  PHA-665752 = PHA-665752 [Guide to Pharmacology:5700]
  AZD-6094 = savolitinib [Guide to Pharmacology:9918]
  SGX-523 = SGX-523 [Guide to Pharmacology:5709]
  SU11274 = SU11274 [Guide to Pharmacology:5057]
  tepotinib = tepotinib [Guide to Pharmacology:8293]
  MP470 = amuvatinib [Guide to Pharmacology:7932]
  OMO-1 = OMO-1 [Guide to Pharmacology:10507]
  ARQ-197 = tivantinib [Guide to Pharmacology:7948]
  HGF:MET dimer = complex of 2 HGF dimer:MET
  HGF dimer:MET = complex of HGF dimer, MET
  HGF dimer = complex of HGF(495-728), HGF(32-494)
  HGF:MET dimer:TKIs = complex of 2 Anti-MET TKIs, HGF:MET dimer
PMID: 21655918, 27196782, 33731699, 20484018, 25148209, 19832844, 14612533, 25248999, 17483355, 24233399, 31940916, 17325667, 23532890, 24700742, 28765324, 19934279, 21926191, 21918175, 14500382, 20145145, 24326130, 28131876, 19260711, 29674709, 19808973, 30934578

Genes (6): 7748, 8966, C113802, C119619, HGF, MET

Pathway: Drug-mediated inhibition of MET activation
Reactome R-HSA-9734091

Parent pathway: Negative regulation of MET activity

MET receptor tyrosine kinase (RTK) is a proto-oncogene that is frequently aberrantly activated in cancer through gene amplification and/or activating mutations that result in hypersensitivity to HGF stimulation or HGF-independent activation. Oncogenic MET activation can occur as a primary mechanism of malignant transformation or be selected secondarily, as a mechanism of resistance to therapeutics that target related RTKs, such as EGFR. MET targeted anti-cancer therapeutics, either recombinant monoclonal antibodies (MAbs) or small tyrosine kinase inhibitors (TKIs), have shown promise as a first-line agents for the treatment of solid tumors with primary MET activation or as second-line agents for the treatment of solid tumors with acquired MET-mediated resistance to other RTK-targeted therapies (reviewed in Comoglio et al. 2018).
PMID: 29674709